# dTDP-4-oxo-2,6-dideoxy-D-glucose 3,5-epimerase
KEGG reaction R08597

Equation
dTDP-4-oxo-2,6-dideoxy-D-glucose <=> dTDP-4-oxo-2,6-dideoxy-L-mannose

Compounds
  dTDP-4-oxo-2,6-dideoxy-D-glucose (C11922, C16H24N2O14P2)
  dTDP-4-oxo-2,6-dideoxy-L-mannose (C11927, C16H24N2O14P2)

Substrate-product pairs
  dTDP-4-oxo-2,6-dideoxy-D-glucose / dTDP-4-oxo-2,6-dideoxy-L-mannose (RC02359)

Pathways
  Polyketide sugar unit biosynthesis (map00523)
  Metabolic pathways (map01100)
  Biosynthesis of secondary metabolites (map01110)
  Biosynthesis of nucleotide sugars (map01250)

Modules
  dTDP-L-olivose biosynthesis (M00801)

Enzymes
  (EC 5.1.3.-)

Orthologs
  dTDP-4-oxo-2,6-dideoxy-D-glucose 3,5-epimerase (oleL, K19858)
